2-(2-cresyl)-4H-1-3-2-benzodioxaphosphorin-2-oxide
Macaca fascicularis, Comparative Toxicogenomics Database, MeSH C000516

Interactions in context:
- 2-(2-cresyl)-4H-1-3-2-benzodioxaphosphorin-2-oxide binds to and results in decreased activity of ACHE protein (PMID 38642675)
